MNXR163591: reaction in the MetaNetX namespace

Reaction: Tetraacylated phosphatidyl-myo-inositol dimannoside + GDP-D-mannose = Tetraacylated phosphatidyl-myo-inositol trimannoside + GDP
Not balanced or not checked.
Compounds:
- Tetraacylated phosphatidyl-myo-inositol dimannoside (MNXM1096713; keggG:G13109)
- GDP-D-mannose (MNXM731352; keggG:G10614)
- Tetraacylated phosphatidyl-myo-inositol trimannoside (MNXM1096714; keggG:G13110)
- GDP (MNXM1103287; keggG:G10620)
EC numbers: 2.4.1.-

The same reaction in each source database:
- KEGG R11995: GDP-D-mannose + Tetraacylated phosphatidyl-myo-inositol dimannoside <=> GDP + Tetraacylated phosphatidyl-myo-inositol trimannoside
